Pathway: FMN biosynthesis
Organism: Saccharomyces cerevisiae (strain ATCC 204508 / S288c) (Baker's yeast)

Class: Cofactor biosynthesis

Sub-pathway: FMN from riboflavin (ATP route)
Step 1 of 1: Riboflavin kinase, gene FMN1 (YDR236C), UniProt Q03778, EC 2.7.1.26
  riboflavin + ATP => FMN + ADP + H(+) [RHEA:14357] PMID:10887197
  Cofactors: Zn(2+), Mg(2+)
  Location: Microsome. Mitochondrion inner membrane. Endoplasmic reticulum
